SLC13A1 (Homo sapiens): relations recorded in Recon X
Pathway Commons derived these pairs by rule from the database's reactions. Any PMIDs belong to those reactions, and may not test the pair.

SLC13A1 catalyses a step that follows the step catalysed by ATP1A1 [PMID 2430951, 2477373, 2559024, 2838329, 8798450, 8833915 and 14 more]; ATP1A2 [PMID 2430951, 2477373, 2559024, 2838329, 8798450, 8833915 and 14 more]; ATP1A3 [PMID 2430951, 2477373, 2559024, 2838329, 8798450, 8833915 and 14 more]; ATP1A4 [PMID 2430951, 2477373, 2559024, 2838329, 8798450, 8833915 and 14 more]; ATP1B1 [PMID 2430951, 2477373, 2559024, 2838329, 8798450, 8833915 and 14 more]; ATP1B2 [PMID 2430951, 2477373, 2559024, 2838329, 8798450, 8833915 and 14 more]; ATP1B3 [PMID 2430951, 2477373, 2559024, 2838329, 8798450, 8833915 and 14 more]; ATP1B4 [PMID 8833915, 9159180, 10456317, 10811962, 11161786]; CLTRN [PMID 10811962, 11161786, 15632147, 18195088, 18400692, 19184091 and 1 more]; RRM1 [PMID 1324004, 2206910, 10811962, 11161786, 12719981, 14722772 and 4 more]; RRM2 [PMID 1324004, 2206910, 10811962, 11161786, 12719981, 14722772 and 4 more]; RRM2B [PMID 1324004, 2206910, 10811962, 11161786, 12719981, 14722772 and 4 more]; SLC10A2 [PMID 6469982, 7592981, 8132774, 9109432, 10811962, 11161786 and 2 more]; SLC12A1 [PMID 7629105, 8640224, 10617769, 10811962, 11161786, 12657561 and 1 more]; SLC12A3 [PMID 8528245, 8670281, 8812482, 10811962, 11161786, 12739168]; SLC13A2 [PMID 8946005, 8967342, 10811962, 11161786, 12177002, 12445824]; SLC13A3 [PMID 10099705, 10794676, 10811962, 11161786]; SLC13A4 [PMID 10535998, 10811962, 11161786, 15607730]; SLC13A5 [PMID 8946005, 8967342, 10811962, 11161786, 12177002, 12445824]; SLC17A1 [PMID 8815811, 10811962, 11161786, 12750889, 12759754, 12811560]; SLC17A2 [PMID 8815811, 10811962, 11161786, 12750889, 12759754, 12811560]; SLC17A3 [PMID 8815811, 10811962, 11161786, 12750889, 12759754, 12811560]; SLC17A4 [PMID 8815811, 10811962, 11161786, 12750889, 12759754, 12811560]; SLC1A1 [PMID 10811962, 11161786, 14530974]; SLC1A2 [PMID 10811962, 11161786, 14530974].
SLC13A1 catalyses a step that follows the step catalysed by SLC1A4 [PMID 10811962, 11161786, 11824937, 14502423, 14530974]; SLC1A5 [PMID 10811962, 11161786, 14530974]; SLC1A6 [PMID 10811962, 11161786, 14530974]; SLC1A7 [PMID 10811962, 11161786, 14530974]; SLC20A1 [PMID 8815811, 10811962, 11161786, 12750889, 12759754, 12811560]; SLC22A5 [PMID 10747860, 10811962, 10891391, 10930503, 11133652, 11161786 and 3 more]; SLC23A1 [PMID 10471399, 10556483, 10556521, 10631088, 10811962, 11161786 and 4 more]; SLC24A2 [PMID 9478004, 10484410, 10662833, 10811962, 11161786, 11294880 and 2 more]; SLC24A3 [PMID 9478004, 10484410, 10662833, 10811962, 11161786, 11294880 and 2 more]; SLC25A10 [PMID 4441366, 10811962, 11161786, 14598172]; SLC25A20 [PMID 10811962, 10823827, 11161786]; SLC27A2 [PMID 10479480, 10811962, 11161786, 12856180, 15522816]; SLC27A3 [PMID 9878842, 10811962, 11161786, 12856180, 15522816]; SLC27A4 [PMID 9878842, 10811962, 11161786, 12856180, 15522816]; SLC27A5 [PMID 10479480, 10811962, 11161786, 12856180, 15522816]; SLC28A2 [PMID 10811962, 11161786, 12856181]; SLC28A3 [PMID 10811962, 11161786, 12856181]; SLC34A2 [PMID 8815811, 10811962, 11161786, 12750889, 12759754, 12811560]; SLC34A3 [PMID 8815811, 10811962, 11161786, 12750889, 12759754, 12811560]; SLC38A1 [PMID 1348489, 1376926, 7534987, 8954799, 10391915, 10747860 and 11 more]; SLC38A2 [PMID 1348489, 7534987, 8954799, 10747860, 10811962, 10891391 and 9 more]; SLC38A3 [PMID 10811962, 10823827, 11161786, 12845534, 18195088]; SLC38A4 [PMID 1348489, 1376926, 7534987, 8954799, 10391915, 10747860 and 11 more]; SLC38A5 [PMID 10811962, 10823827, 11161786, 12845534, 18195088]; SLC3A1 [PMID 10811962, 11161786, 14770310].
SLC13A1 catalyses a step that follows the step catalysed by SLC3A2 [PMID 1348489, 1376926, 7534987, 8954799, 10391915, 10811962 and 11 more]; SLC4A10 [PMID 10811962, 11161786, 14722772]; SLC4A7 [PMID 9235899, 9651366, 10347222, 10362779, 10535998, 10545938 and 10 more]; SLC4A8 [PMID 10811962, 11161786, 14722772]; SLC5A1 [PMID 1372904, 2490366, 7537337, 7789985, 8063771, 8559252 and 12 more]; SLC5A10 [PMID 1372904, 1415574, 7537337, 7789985, 8282810, 10811962 and 5 more]; SLC5A11 [PMID 1372904, 7537337, 7789985, 10811962, 11161786, 12039040 and 3 more]; SLC5A12 [PMID 1372904, 1415574, 7537337, 7789985, 8282810, 10811962 and 5 more]; SLC5A2 [PMID 1372904, 1415574, 7537337, 7789985, 8282810, 10811962 and 5 more]; SLC5A3 [PMID 1372904, 1415574, 2490366, 7537337, 7789985, 8063771 and 16 more]; SLC5A5 [PMID 1372904, 2490366, 7537337, 7789985, 8063771, 8559252 and 10 more]; SLC5A7 [PMID 10811962, 11027560, 11068039, 11161786, 12675135]; SLC5A9 [PMID 1372904, 1415574, 7537337, 7789985, 8282810, 10811962 and 6 more]; SLC6A1 [PMID 10811962, 11161786, 12719981]; SLC6A11 [PMID 10811962, 11161786, 12719981]; SLC6A12 [PMID 10811962, 11161786, 12719981]; SLC6A13 [PMID 10811962, 11161786, 12719981]; SLC6A14 [PMID 1348489, 1376926, 7534987, 8954799, 10391915, 10747860 and 14 more]; SLC6A2 [PMID 10811962, 11161786, 12719981]; SLC6A20 [PMID 10811962, 11161786, 15632147, 18195088, 18400692, 19184091 and 1 more]; SLC6A3 [PMID 10811962, 11161786, 12719981]; SLC6A4 [PMID 10811962, 11161786, 12719981]; SLC6A5 [PMID 10811962, 11161786, 12719981]; SLC6A6 [PMID 1324004, 2206910, 8010975, 10811962, 11161786, 12719981 and 4 more]; SLC6A7 [PMID 10811962, 11161786, 12719981].
SLC13A1 catalyses a step that follows the step catalysed by SLC6A8 [PMID 10811962, 11161786, 12719981]; SLC7A1 [PMID 1348489, 1376926, 7534987, 8954799, 10391915, 10747860 and 11 more]; SLC7A2 [PMID 1348489, 1376926, 7534987, 8954799, 10391915, 10747860 and 11 more]; SLC7A3 [PMID 1348489, 1376926, 7534987, 8954799, 10391915, 10747860 and 11 more]; SLC7A5 [PMID 10811962, 11161786, 14770309, 14770310]; SLC7A6 [PMID 10811962, 11161786, 11546643, 14770309, 14770310, 18195088]; SLC7A7 [PMID 10811962, 11161786, 11546643, 14770310, 18195088]; SLC7A9 [PMID 10811962, 11161786, 12811560]; SLC8A2 [PMID 2484986, 10811962, 11161786, 12406570]; SLC9A1 [PMID 2536298, 2581505, 7631746, 7759094, 8199403, 8595899 and 5 more]; SLC9A2 [PMID 2536298, 2581505, 7631746, 7759094, 8199403, 8595899 and 5 more]; SLC9A3 [PMID 2536298, 2581505, 7631746, 7759094, 8199403, 8595899 and 5 more]; SLC9A4 [PMID 2536298, 2581505, 7631746, 7759094, 8199403, 8595899 and 5 more]; SLC9A7 [PMID 10811962, 11161786, 11279194, 15522866]; SLC9A8 [PMID 10811962, 11161786, 11279194, 15522866].
SLC13A1 catalyses a step that precedes the step catalysed by ATP1A1 [PMID 2430951, 2477373, 2559024, 2838329, 8798450, 8833915 and 14 more]; ATP1A2 [PMID 2430951, 2477373, 2559024, 2838329, 8798450, 8833915 and 14 more]; ATP1A3 [PMID 2430951, 2477373, 2559024, 2838329, 8798450, 8833915 and 14 more]; ATP1A4 [PMID 2430951, 2477373, 2559024, 2838329, 8798450, 8833915 and 14 more]; ATP1B1 [PMID 2430951, 2477373, 2559024, 2838329, 8798450, 8833915 and 14 more]; ATP1B2 [PMID 2430951, 2477373, 2559024, 2838329, 8798450, 8833915 and 14 more]; ATP1B3 [PMID 2430951, 2477373, 2559024, 2838329, 8798450, 8833915 and 14 more]; ATP1B4 [PMID 8833915, 9159180, 10456317, 10811962, 11161786]; CLTRN [PMID 10811962, 11161786, 15632147, 18195088, 18400692, 19184091 and 1 more]; PAPSS1 [PMID 9576487, 9668121, 9771708, 10535998, 10679223, 10811962 and 2 more]; PAPSS2 [PMID 9576487, 9668121, 9714015, 9771708, 10535998, 10679223 and 4 more]; RRM1 [PMID 1324004, 2206910, 10811962, 11161786, 12719981, 14722772 and 4 more]; RRM2 [PMID 1324004, 2206910, 10811962, 11161786, 12719981, 14722772 and 4 more]; RRM2B [PMID 1324004, 2206910, 10811962, 11161786, 12719981, 14722772 and 4 more]; SLC10A2 [PMID 6469982, 7592981, 8132774, 9109432, 10811962, 11161786 and 2 more]; SLC12A1 [PMID 7629105, 8640224, 10617769, 10811962, 11161786, 12657561 and 1 more]; SLC12A3 [PMID 8528245, 8670281, 8812482, 10811962, 11161786, 12739168]; SLC13A2 [PMID 8946005, 8967342, 10811962, 11161786, 12177002, 12445824]; SLC13A3 [PMID 10099705, 10794676, 10811962, 11161786]; SLC13A4 [PMID 10535998, 10811962, 11161786, 15607730]; SLC13A5 [PMID 8946005, 8967342, 10811962, 11161786, 12177002, 12445824]; SLC17A1 [PMID 8815811, 10811962, 11161786, 12750889, 12759754, 12811560]; SLC17A2 [PMID 8815811, 10811962, 11161786, 12750889, 12759754, 12811560]; SLC17A3 [PMID 8815811, 10535998, 10811962, 11161786, 12750889, 12759754 and 3 more]; SLC17A4 [PMID 8815811, 10811962, 11161786, 12750889, 12759754, 12811560].
SLC13A1 catalyses a step that precedes the step catalysed by SLC1A1 [PMID 10811962, 11161786, 14530974]; SLC1A2 [PMID 10811962, 11161786, 14530974]; SLC1A4 [PMID 10811962, 11161786, 11824937, 14502423, 14530974]; SLC1A5 [PMID 10811962, 11161786, 14530974]; SLC1A6 [PMID 10811962, 11161786, 14530974]; SLC1A7 [PMID 10811962, 11161786, 14530974]; SLC20A1 [PMID 8815811, 10811962, 11161786, 12750889, 12759754, 12811560]; SLC22A5 [PMID 10747860, 10811962, 10891391, 10930503, 11133652, 11161786 and 3 more]; SLC23A1 [PMID 10471399, 10556483, 10556521, 10631088, 10811962, 11161786 and 4 more]; SLC24A2 [PMID 9478004, 10484410, 10662833, 10811962, 11161786, 11294880 and 2 more]; SLC24A3 [PMID 9478004, 10484410, 10662833, 10811962, 11161786, 11294880 and 2 more]; SLC25A10 [PMID 4441366, 10811962, 11161786, 14598172]; SLC25A20 [PMID 10811962, 10823827, 11161786]; SLC27A2 [PMID 10479480, 10811962, 11161786, 12856180, 15522816]; SLC27A3 [PMID 9878842, 10811962, 11161786, 12856180, 15522816]; SLC27A4 [PMID 9878842, 10811962, 11161786, 12856180, 15522816]; SLC27A5 [PMID 10479480, 10811962, 11161786, 12856180, 15522816]; SLC28A2 [PMID 10811962, 11161786, 12856181]; SLC28A3 [PMID 10811962, 11161786, 12856181]; SLC34A2 [PMID 8815811, 10811962, 11161786, 12750889, 12759754, 12811560]; SLC34A3 [PMID 8815811, 10811962, 11161786, 12750889, 12759754, 12811560]; SLC38A1 [PMID 1348489, 1376926, 7534987, 8954799, 10391915, 10747860 and 11 more]; SLC38A2 [PMID 1348489, 7534987, 8954799, 10747860, 10811962, 10891391 and 9 more]; SLC38A3 [PMID 10811962, 10823827, 11161786, 12845534, 18195088]; SLC38A4 [PMID 1348489, 1376926, 7534987, 8954799, 10391915, 10747860 and 11 more].
SLC13A1 catalyses a step that precedes the step catalysed by SLC38A5 [PMID 10811962, 10823827, 11161786, 12845534, 18195088]; SLC3A1 [PMID 10811962, 11161786, 14770310]; SLC3A2 [PMID 1348489, 1376926, 7534987, 8954799, 10391915, 10811962 and 11 more]; SLC4A10 [PMID 10811962, 11161786, 14722772]; SLC4A7 [PMID 9235899, 9651366, 10347222, 10362779, 10535998, 10545938 and 10 more]; SLC4A8 [PMID 10811962, 11161786, 14722772]; SLC5A1 [PMID 1372904, 2490366, 7537337, 7789985, 8063771, 8559252 and 12 more]; SLC5A10 [PMID 1372904, 1415574, 7537337, 7789985, 8282810, 10811962 and 5 more]; SLC5A11 [PMID 1372904, 7537337, 7789985, 10811962, 11161786, 12039040 and 3 more]; SLC5A12 [PMID 1372904, 1415574, 7537337, 7789985, 8282810, 10811962 and 5 more]; SLC5A2 [PMID 1372904, 1415574, 7537337, 7789985, 8282810, 10811962 and 5 more]; SLC5A3 [PMID 1372904, 1415574, 2490366, 7537337, 7789985, 8063771 and 16 more]; SLC5A5 [PMID 1372904, 2490366, 7537337, 7789985, 8063771, 8559252 and 10 more]; SLC5A7 [PMID 10811962, 11027560, 11068039, 11161786, 12675135]; SLC5A9 [PMID 1372904, 1415574, 7537337, 7789985, 8282810, 10811962 and 6 more]; SLC6A1 [PMID 10811962, 11161786, 12719981]; SLC6A11 [PMID 10811962, 11161786, 12719981]; SLC6A12 [PMID 10811962, 11161786, 12719981]; SLC6A13 [PMID 10811962, 11161786, 12719981]; SLC6A14 [PMID 1348489, 1376926, 7534987, 8954799, 10391915, 10747860 and 14 more]; SLC6A2 [PMID 10811962, 11161786, 12719981]; SLC6A20 [PMID 10811962, 11161786, 15632147, 18195088, 18400692, 19184091 and 1 more]; SLC6A3 [PMID 10811962, 11161786, 12719981]; SLC6A4 [PMID 10811962, 11161786, 12719981]; SLC6A5 [PMID 10811962, 11161786, 12719981].
SLC13A1 catalyses a step that precedes the step catalysed by SLC6A6 [PMID 1324004, 2206910, 8010975, 10811962, 11161786, 12719981 and 4 more]; SLC6A7 [PMID 10811962, 11161786, 12719981]; SLC6A8 [PMID 10811962, 11161786, 12719981]; SLC7A1 [PMID 1348489, 1376926, 7534987, 8954799, 10391915, 10747860 and 11 more]; SLC7A2 [PMID 1348489, 1376926, 7534987, 8954799, 10391915, 10747860 and 11 more]; SLC7A3 [PMID 1348489, 1376926, 7534987, 8954799, 10391915, 10747860 and 11 more]; SLC7A5 [PMID 10811962, 11161786, 14770309, 14770310]; SLC7A6 [PMID 10811962, 11161786, 11546643, 14770309, 14770310, 18195088]; SLC7A7 [PMID 10811962, 11161786, 11546643, 14770310, 18195088]; SLC7A9 [PMID 10811962, 11161786, 12811560]; SLC8A2 [PMID 2484986, 10811962, 11161786, 12406570]; SLC9A1 [PMID 2536298, 2581505, 7631746, 7759094, 8199403, 8595899 and 5 more]; SLC9A2 [PMID 2536298, 2581505, 7631746, 7759094, 8199403, 8595899 and 5 more]; SLC9A3 [PMID 2536298, 2581505, 7631746, 7759094, 8199403, 8595899 and 5 more]; SLC9A4 [PMID 2536298, 2581505, 7631746, 7759094, 8199403, 8595899 and 5 more]; SLC9A7 [PMID 10535998, 10811962, 11161786, 11279194, 11940519, 15522866 and 1 more]; SLC9A8 [PMID 10535998, 10811962, 11161786, 11279194, 15522866, 15607730].
SLC13A1 controls transport of the chemical Sodium [PMID 10811962, 11161786]; selenate [PMID 10811962, 11161786]; thiosulfate(2-) [PMID 10811962, 11161786].